Signaling by noradrenaline mediated by ADRA1A receptor via G-alpha-q (phospholipase c-activating, IP3, DAG)_Cardiac hypertrophy (Human)
Organism: Homo sapiens
Type: Gene Ontology causal activity model
Gene products: ADRA1A, GNAQ, PLCB3

Activities:
1. alpha1-adrenergic receptor activity, enabled by ADRA1A [mutant phenotype: PMID 37563160]
   input: GNAQ [PMID 37563160]
   occurs in: plasma membrane [PMID 24567387]
   part of: phospholipase C-activating G protein-coupled receptor signaling pathway (part of positive regulation of cardiac muscle hypertrophy) [PMID 37563160]
   small-molecule activator (+): (R)-noradrenaline(1+)
   directly positively regulates (+) step 2 (GNAQ G protein activity)

2. G protein activity, enabled by GNAQ [direct assay: PMID 37991948]
   occurs in: plasma membrane [PMID 19001095]
   part of: phospholipase C-activating G protein-coupled receptor signaling pathway [PMID 37991948]
   directly positively regulates (+) step 3 (PLCB3 phosphatidylinositol-4,5-bisphosphate phospholipase C activity)

3. phosphatidylinositol-4,5-bisphosphate phospholipase C activity, enabled by PLCB3 [direct assay: PMID 9188725]
   occurs in: cytoplasm [PMID 29122926]
   output: 1,2-diacyl-sn-glycerol [PMID 9188725]; 1D-myo-inositol 1,4,5-trisphosphate(6-) [PMID 9188725]
   part of: phospholipase C-activating G protein-coupled receptor signaling pathway [PMID 20966218]